Organism: Mus musculus
Assembly: Heterotetramer

Components:
- magnesium(2+) (CHEBI:18420), 2 copies
- Top6bl (Type 2 DNA topoisomerase 6 subunit B-like, UniProt J3QMY9), 2 copies
- Spo11 (Meiotic recombination protein SPO11, UniProt Q9WTK8-1), 2 copies

EC: 5.6.2.2
Evidence: physical interaction evidence used in manual assertion (ECO:0000353); intact:EBI-16201042
References: PMID 40181639, PMID 26917764, PMID 39972130

Complex: SPO11 meiotic recombination initiation complex
Complex Portal accession: CPX-26658
Also called: CT35-C11orf80 complex; Spo11-Top6bl complex; Spo11-TOPOVIBL complex; Spo11 beta-Top6bl complex; Topoisomerase complex; DNA Topoisomerase IV complex

Catalyzed by SPO11, the complex mediates DNA cleavage to generate double-strand breaks (DSBs) to initiate meiotic recombination. Complex promotes the relaxation of negative and positive supercoiled DNA and DNA decatenation through cleavage and ligation cycles.

Properties: 217 kDa complex comprised of the beta form of Spo11 and Top6bl. Monomeric Spo11 is thought to bind DNA stably, but catalytic activity is thought to require its dimerization. Top6bl's GHKL domain is thought to be involved in the stabilization of the complex upon DNA cleavage, which could allow the reversibility of the reaction, while its transducer domain communicates with the ATP binding site and interacts with Sop11.

Gene Ontology: meiotic DNA double-strand break formation (GO:0042138); DNA topoisomerase type II (double strand cut, ATP-hydrolyzing) activity (GO:0003918); chromosome (GO:0005694); DNA topoisomerase type II (double strand cut, ATP-hydrolyzing) complex (GO:0009330)